Hirsuteine
KEGG compound C16971

Properties
- Formula: C22H26N2O3
- Exact mass: 366.1943
- Mol weight: 366.4534

Cross-references
- CAS: 35467-43-7
- PubChem: 96023457
- ChEBI: 80834
- KNApSAcK: C00025174
- NIKKAJI: J247.928A
